Pathway: L-histidine biosynthesis
Organism: Microcystis aeruginosa (strain NIES-843 / IAM M-2473)

Class: Amino-acid biosynthesis

Sub-pathway: L-histidine from 5-phospho-alpha-D-ribose 1-diphosphate
Step 1 of 9: ATP phosphoribosyltransferase, gene hisG (MAE_61200), UniProt B0JK88, EC 2.4.2.17
  1-(5-phospho-beta-D-ribosyl)-ATP + diphosphate = 5-phospho-alpha-D-ribose 1-diphosphate + ATP [RHEA:18473]
  Location: Cytoplasm
  Function: Catalyzes the condensation of ATP and 5-phosphoribose 1-diphosphate to form N'-(5'-phosphoribosyl)-ATP (PR-ATP). Has a crucial role in the pathway because the rate of histidine biosynthesis seems to be controlled primarily by regulation of HisG enzymatic activity.
  Evidence for the pathway: by sequence model
Step 1 of 9: ATP phosphoribosyltransferase regulatory subunit, gene hisZ (MAE_41680), UniProt B0JS32
  Location: Cytoplasm
  Function: Required for the first step of histidine biosynthesis. May allow the feedback regulation of ATP phosphoribosyltransferase activity by histidine.
  Evidence for the pathway: by sequence model
Step 4 of 9: 1-(5-phosphoribosyl)-5-[(5-phosphoribosylamino)methylideneamino] imidazole-4-carboxamide isomerase, gene hisA (MAE_54570), UniProt B0JGL3, EC 5.3.1.16
  1-(5-phospho-beta-D-ribosyl)-5-[(5-phospho-beta-D-ribosylamino)methylideneamino]imidazole-4-carboxamide = 5-[(5-phospho-1-deoxy-D-ribulos-1-ylimino)methylamino]-1-(5-phospho-beta-D-ribosyl)imidazole-4-carboxamide [RHEA:15469]
  Location: Cytoplasm
  Evidence for the pathway: by sequence model
Step 5 of 9: Imidazole glycerol phosphate synthase subunit HisF, gene hisF (MAE_52940), UniProt B0JY78, EC 4.3.2.10
  5-[(5-phospho-1-deoxy-D-ribulos-1-ylimino)methylamino]-1-(5-phospho-beta-D-ribosyl)imidazole-4-carboxamide + L-glutamine = D-erythro-1-(imidazol-4-yl)glycerol 3-phosphate + 5-amino-1-(5-phospho-beta-D-ribosyl)imidazole-4-carboxamide + L-glutamate + H(+) [RHEA:24793]
  Location: Cytoplasm
  Function: IGPS catalyzes the conversion of PRFAR and glutamine to IGP, AICAR and glutamate. The HisF subunit catalyzes the cyclization activity that produces IGP and AICAR from PRFAR using the ammonia provided by the HisH subunit.
  Evidence for the pathway: by sequence model
Step 5 of 9: Imidazole glycerol phosphate synthase subunit HisH, gene hisH (MAE_00320), UniProt B0JFQ9, EC 4.3.2.10, 3.5.1.2
  5-[(5-phospho-1-deoxy-D-ribulos-1-ylimino)methylamino]-1-(5-phospho-beta-D-ribosyl)imidazole-4-carboxamide + L-glutamine = D-erythro-1-(imidazol-4-yl)glycerol 3-phosphate + 5-amino-1-(5-phospho-beta-D-ribosyl)imidazole-4-carboxamide + L-glutamate + H(+) [RHEA:24793]
  L-glutamine + H2O = L-glutamate + NH4(+) [RHEA:15889]
  Location: Cytoplasm
  Evidence for the pathway: by sequence model
Step 6 of 9: Imidazoleglycerol-phosphate dehydratase, gene hisB (MAE_59380), UniProt B0JJ52, EC 4.2.1.19
  D-erythro-1-(imidazol-4-yl)glycerol 3-phosphate = 3-(imidazol-4-yl)-2-oxopropyl phosphate + H2O [RHEA:11040]
  Location: Cytoplasm
  Evidence for the pathway: by sequence model
Step 7 of 9: Histidinol-phosphate aminotransferase, gene hisC (MAE_28170), UniProt B0JJJ7, EC 2.6.1.9
  L-histidinol phosphate + 2-oxoglutarate = 3-(imidazol-4-yl)-2-oxopropyl phosphate + L-glutamate [RHEA:23744]
  Cofactors: pyridoxal 5'-phosphate
  Evidence for the pathway: by sequence model
